Gene expression by STAT ( JAK-STAT pathway and regulation pathway Diagram )

Organism: Homo sapiens
Source: INOH (Pathway Commons 12) MI0029160

References, PMID: 18848449

Steps in order:

1. Binding
target gene {form 2} [chromatin] + STAT92E dimer [nucleus] -> STAT92E dimer:Target gene [nucleus]
Where:
  target gene {form 2} = complex of cording region (IMR_0003029) (DNA), GAS (IGS_0000018) (DNA)
  STAT92E dimer = complex of STAT92E_p {phosphorylated}, STAT92E_p {phosphorylated}
  STAT92E dimer:Target gene = complex of target gene {form 2}, STAT92E dimer
References, PMID: 15686618, 15925495
Next: step 2

2. Transcription
Template: cording region (IMR_0003029) (DNA) [chromatin]
Product: mRNA (IGS_0000040) [nucleus]
Regulated by: STAT92E dimer [nucleus]
References, PMID: 18848449

Members (3): IGS_0000018, IGS_0000040, IMR_0003029
Drosophila melanogaster genes: Stat92E